Organism: Vibrio vulnificus (strain CMCP6)

Sub-pathway: dTMP from thymine
Step 1 of 2: Thymidine phosphorylase, gene deoA (VV1_1726), UniProt Q8DBT1, EC 2.4.2.4
  thymidine + phosphate = 2-deoxy-alpha-D-ribose 1-phosphate + thymine [RHEA:16037]
  Function: The enzymes which catalyze the reversible phosphorolysis of pyrimidine nucleosides are involved in the degradation of these compounds and in their utilization as carbon and energy sources, or in the rescue of pyrimidine bases for nucleotide synthesis.
  Evidence for the pathway: by sequence model

Pathway: dTMP biosynthesis via salvage pathway (pyrimidine metabolism) in Vibrio vulnificus (strain CMCP6).
